(R)-pantothenate biosynthesis in Xylella fastidiosa (strain M12)

Class: Cofactor biosynthesis

Sub-pathway: (R)-pantoate from 3-methyl-2-oxobutanoate
Step 1 of 2: 3-methyl-2-oxobutanoate hydroxymethyltransferase, gene panB (Xfasm12_0197), UniProt B0U1Q2, EC 2.1.2.11
  (6R)-5,10-methylene-5,6,7,8-tetrahydrofolate + 3-methyl-2-oxobutanoate + H2O = 2-dehydropantoate + (6S)-5,6,7,8-tetrahydrofolate [RHEA:11824]
  Cofactors: Mg(2+)
  Location: Cytoplasm
  Function: Catalyzes the reversible reaction in which hydroxymethyl group from 5,10-methylenetetrahydrofolate is transferred onto alpha-ketoisovalerate to form ketopantoate.
  Evidence for the pathway: by sequence model

Sub-pathway: beta-alanine from L-aspartate
Step 1 of 1: Aspartate 1-decarboxylase, gene panD (Xfasm12_0199), UniProt B0U1Q4, EC 4.1.1.11
  L-aspartate + H(+) = beta-alanine + CO2 [RHEA:19497]
  Cofactors: pyruvate
  Location: Cytoplasm
  Function: Catalyzes the pyruvoyl-dependent decarboxylation of aspartate to produce beta-alanine.
  Evidence for the pathway: by sequence model

Sub-pathway: (R)-pantothenate from (R)-pantoate and beta-alanine
Step 1 of 1: Pantothenate synthetase, gene panC (Xfasm12_0198), UniProt B0U1Q3, EC 6.3.2.1
  (R)-pantoate + beta-alanine + ATP = (R)-pantothenate + AMP + diphosphate + H(+) [RHEA:10912]
  Location: Cytoplasm
  Function: Catalyzes the condensation of pantoate with beta-alanine in an ATP-dependent reaction via a pantoyl-adenylate intermediate.
  Evidence for the pathway: by sequence model
